Organism: Synechocystis sp. (strain ATCC 27184 / PCC 6803 / Kazusa)

Member: sn-1 oleoyl-lipid 12-desaturase, gene desA (slr1350), UniProt P20388, EC 1.14.19.45
  a 1-[(9Z)-octadecenoyl]-2-acyl-glycerolipid + 2 reduced [2Fe-2S]-[ferredoxin] + O2 + 2 H(+) => a 1-[(9Z,12Z)-octadecdienoyl]-2-acyl-glycerolipid + 2 oxidized [2Fe-2S]-[ferredoxin] + 2 H2O [RHEA:46776] PMID:20377689, PMID:2118597
  Cofactors: Fe(2+)
  Location: Membrane; Multi-pass membrane protein
  Evidence for the pathway: experimental (PMID:2118597, PMID:8978669)
Member: sn-1 acyl-lipid omega-3 desaturase (ferredoxin), gene desB (sll1441), UniProt Q79EF1, EC 1.14.19.36
  a 1-[(9Z,12Z)-octadecdienoyl]-2-acyl-glycerolipid + 2 reduced [2Fe-2S]-[ferredoxin] + O2 + 2 H(+) => a 1-[(9Z,12Z,15Z)-octadectrienoyl]-2-acyl-glycerolipid + 2 oxidized [2Fe-2S]-[ferredoxin] + 2 H2O [RHEA:46784] PMID:7524725
  a 1-[(6Z,9Z,12Z)-octadectrienoyl]-2-acyl-glycerolipid + 2 reduced [2Fe-2S]-[ferredoxin] + O2 + 2 H(+) => a 1-[(6Z,9Z,12Z,15Z)-octadectetraenoyl]-2-acyl-glycerolipid + 2 oxidized [2Fe-2S]-[ferredoxin] + 2 H2O [RHEA:46788] PMID:7524725
  Cofactors: Fe(2+)
  Location: Membrane; Multi-pass membrane protein
  Evidence for the pathway: experimental (PMID:7524725, PMID:8978669)
Member: sn-1 stearoyl-lipid 9-desaturase, gene desC (sll0541), UniProt Q55406, EC 1.14.19.28
  a 1-octadecanoyl 2-acyl-glycerolipid + 2 reduced [2Fe-2S]-[ferredoxin] + O2 + 2 H(+) => a 1-[(9Z)-octadecenoyl]-2-acyl-glycerolipid + 2 oxidized [2Fe-2S]-[ferredoxin] + 2 H2O [RHEA:46772] PMID:7929259, PMID:8419301
  Cofactors: Fe(2+)
  Location: Cellular thylakoid membrane; Multi-pass membrane protein
  Evidence for the pathway: experimental (PMID:7929259, PMID:12231903, PMID:8419301)
Member: sn-1 linoleoyl-lipid 6-desaturase, gene desD (sll0262), UniProt Q08871, EC 1.14.19.46
  a 1-[(9Z,12Z)-octadecdienoyl]-2-acyl-glycerolipid + 2 reduced [2Fe-2S]-[ferredoxin] + O2 + 2 H(+) => a 1-[(6Z,9Z,12Z)-octadectrienoyl]-2-acyl-glycerolipid + 2 oxidized [2Fe-2S]-[ferredoxin] + 2 H2O [RHEA:46780] PMID:8978669, PMID:8389613
  Cofactors: Fe(2+)
  Location: Membrane; Multi-pass membrane protein
  Function: Desaturase involved in fatty acid biosynthesis (PubMed:8389613, PubMed:8978669). Introduces a double bond at carbon 6 of linoleoyl group (18:2) attached to the sn-1 position of the glycerol moiety of membrane glycerolipids, leading to the formation of gamma-linolenic acid (GLA) (PubMed:8389613, PubMed:8978669).
  Evidence for the pathway: experimental (PMID:8389613, PMID:8978669)

Pathway: polyunsaturated fatty acid biosynthesis (lipid metabolism) in Synechocystis sp. (strain ATCC 27184 / PCC 6803 / Kazusa).
